Caption: Schematic illustration of autophagy regulation by FSH stimulation in porcine GCs. FSH promotes progesterone secretion by accentuating autophagy through upregulation of Beclin1 via the PI3K/JNK/c-Jun pathway to accelerate LD degradation and increase the expressions of steroidogenesis enzyme genes in porcine GCs.
Paper: FSH Promotes Progesterone Synthesis by Enhancing Autophagy to Accelerate Lipid Droplet Degradation in Porcine Granulosa Cells. Qiang Liu, et al. Front Cell Dev Biol. 2021;9:626927. PMC7921800, F6
Pathway figure: Autophagy regulation by FSH stimulation in porcine GCs
